UDP-N-acetyl-alpha-D-glucosamine biosynthesis in Methanocaldococcus jannaschii (strain ATCC 43067 / DSM 2661 / JAL-1 / JCM 10045 / NBRC 100440) (Methanococcus jannaschii)

Class: Nucleotide-sugar biosynthesis

Sub-pathway: N-acetyl-alpha-D-glucosamine 1-phosphate from alpha-D-glucosamine 6-phosphate (route II)
Step 2 of 2: Bifunctional protein GlmU, gene glmU (MJ1101), UniProt Q58501, EC 2.7.7.23, 2.3.1.157
  N-acetyl-alpha-D-glucosamine 1-phosphate + UTP + H(+) = UDP-N-acetyl-alpha-D-glucosamine + diphosphate [RHEA:13509] PMID:18263721
  alpha-D-glucosamine 1-phosphate + acetyl-CoA = N-acetyl-alpha-D-glucosamine 1-phosphate + CoA + H(+) [RHEA:13725] PMID:18263721
  Function: Catalyzes the last two sequential reactions in the de novo biosynthetic pathway for UDP-N-acetyl-glucosamine (UDP-GlcNAc). Responsible for the acetylation of GlcN-1-P to GlcNAc-1-P, and for the uridyl transfer from UTP to GlcNAc-1-P, to produce UDP-GlcNAc and pyrophosphate. Also catalyzes the reverse reaction, i.e. the cleavage of UDP-GlcNAc with pyrophosphate to form UTP and GlcNAc-1-P. To a lesser extent, is also able to use dUTP or dTTP as the nucleotide substrate, but not CTP, ATP or GTP.

Sub-pathway: UDP-N-acetyl-alpha-D-glucosamine from N-acetyl-alpha-D-glucosamine 1-phosphate
Step 1 of 1: Bifunctional protein GlmU, gene glmU (MJ1101), UniProt Q58501, EC 2.7.7.23, 2.3.1.157
  N-acetyl-alpha-D-glucosamine 1-phosphate + UTP + H(+) = UDP-N-acetyl-alpha-D-glucosamine + diphosphate [RHEA:13509] PMID:18263721
  alpha-D-glucosamine 1-phosphate + acetyl-CoA = N-acetyl-alpha-D-glucosamine 1-phosphate + CoA + H(+) [RHEA:13725] PMID:18263721
